Smad4 (MGI:MGI:894293)
GO-CAM causal activity model. Organism: Mus musculus.

Annotated activities:
- Smad4 has DNA binding [PMID 12270938]
- Smad4 has DNA-binding transcription factor activity [PMID 14633973]
- Smad4 has DNA-binding transcription factor activity; input Tbx3 [PMID 16556916]
- Smad4 has RNA polymerase II cis-regulatory region sequence-specific DNA binding; input Fshb [PMID 14764653]
- Smad4 has RNA polymerase II transcription regulatory region sequence-specific DNA binding [PMID 21724602]
- Smad4 has chromatin binding; input Afp [PMID 15657445]
- Smad4 has collagen binding; input Col1a2 [PMID 14559231]
- Smad4 has collagen binding; input Col3a1 [PMID 14559231]
- Smad4 has collagen binding; input Col5a2 [PMID 14559231]
- Smad4 has identical protein binding; input Smad4 [PMID 21724602]
- Smad4 acts causally upstream of or within transforming growth factor beta receptor signaling pathway [PMID 18212064]
- Smad4 acts causally upstream of or within positive regulation of transcription by RNA polymerase II (input MGI:3616404) [PMID 17159989]
- Smad4 acts causally upstream of or within positive regulation of transcription by RNA polymerase II (input Mixl1) [PMID 17568773]
- Smad4 acts causally upstream of or within female gonad morphogenesis [PMID 24739304]
- Smad4 acts causally upstream of or within positive regulation of transcription by RNA polymerase II (input Tbx3) [PMID 16556916]
- Smad4 acts causally upstream of or within positive regulation of transcription by RNA polymerase II (input Ifi204) [PMID 19251704]
- Smad4 acts causally upstream of or within male gonad development [PMID 24739304]
- Smad4 acts causally upstream of or within positive regulation of transcription by RNA polymerase II (input Dsg4) [PMID 18692037]
- Smad4 acts causally upstream of or within negative regulation of cell population proliferation [PMID 10626800, PMID 11197776, PMID 15925496, PMID 9506519]
- Smad4 acts causally upstream of or within kidney development [PMID 15342483]
- Smad4 acts causally upstream of or within positive regulation of follicle-stimulating hormone secretion [PMID 24739304]
- Smad4 acts causally upstream of or within gastrulation [PMID 9420335]
- Smad4 acts causally upstream of or within positive regulation of luteinizing hormone secretion [PMID 24739304]
- Smad4 acts causally upstream of or within branching involved in ureteric bud morphogenesis [PMID 15925496]
- Smad4 acts causally upstream of or within SMAD protein signal transduction [PMID 9420335]
- Smad4 acts causally upstream of or within developmental growth [PMID 9420335]
- Smad4 acts causally upstream of or within neuron fate commitment (results in commitment to peripheral nervous system neuron) [PMID 17698011]
- Smad4 acts causally upstream of or within regulation of cell population proliferation (occurs in intestine) [PMID 11809702]
- Smad4 acts causally upstream of or within ovarian follicle development [PMID 24739304]
- Smad4 acts causally upstream of or within positive regulation of transcription by RNA polymerase II (input Hey1) [PMID 18986983]
- Smad4 acts causally upstream of or within uterus development [PMID 24739304]
- Smad4 acts causally upstream of or within axon guidance (occurs in brainstem nucleus) [PMID 21300867]
- Smad4 acts causally upstream of or within cell population proliferation (occurs in embryo) [PMID 9420335]
- Smad4 acts causally upstream of or within single fertilization [PMID 24739304]
- Smad4 acts causally upstream of or within tissue morphogenesis [PMID 9420335]
- Smad4 acts causally upstream of or within brainstem development (results in development of brainstem nucleus) [PMID 21300867]
- Smad4 acts causally upstream of or within somite rostral/caudal axis specification [PMID 9420335]
- Smad4 acts causally upstream of or within regulation of hair follicle development [PMID 18692037]
- Smad4 acts causally upstream of or within gastrulation with mouth forming second [PMID 15215210]
- Smad4 acts causally upstream of or within sebaceous gland development (results in development of sebaceous gland) [PMID 18692037]
- Smad4 acts causally upstream of or within female gonad development [PMID 24739304]
- Smad4 acts causally upstream of or within positive regulation of transcription by RNA polymerase II [PMID 24739304]
- Smad4 acts causally upstream of or within mesoderm development [PMID 9420335]
- Smad4 acts causally upstream of or within regulation of binding [PMID 15282343]
- Smad4 acts causally upstream of or within seminiferous tubule development [PMID 24739304]
- Smad4 acts causally upstream of or within spermatogenesis [PMID 24739304]
- Smad4 acts causally upstream of or within negative regulation of transcription by RNA polymerase II [PMID 24739304]
- Smad4 acts causally upstream of or within formation of anatomical boundary [PMID 9420335]
- Smad4 acts causally upstream of or within positive regulation of DNA-templated transcription [PMID 15282343]
- Smad4 acts causally upstream of or within anterior/posterior pattern specification (occurs in embryo) [PMID 15215210]
- Smad4 acts causally upstream of or within neural crest cell differentiation [PMID 19793887]
- Smad4 acts causally upstream of or within endoderm development [PMID 9420335]
- Smad4 acts causally upstream of or within regulation of transcription by RNA polymerase II [PMID 12270938]
- Smad4 acts causally upstream of or within in utero embryonic development [PMID 9420335]
- Smad4 has protein binding; input Pknox1 [PMID 14764653]
- Smad4 has protein binding; input Smad2 [PMID 21724602]
- Smad4 has protein binding; input Pura [PMID 15282343]
- Smad4 has protein binding; input Sptbn1; occurs in fibroblast [PMID 12543979]
- Smad4 has protein binding [PMID 14633973]
- Smad4 has protein binding; input Smad3 [PMID 21724602]
- Smad4 has protein binding; input Pbx1 [PMID 14764653]
- Smad4 has protein binding; input Smad1 [PMID 21724602]
- Smad4 has protein binding; input Purb [PMID 15282343]
- Smad4 has protein binding; input Zc3h3 [PMID 16115198]
Other statements:
- Smad4 (located in nucleus) [PMID 12543979]
- Smad4 (located in nucleus) [PMID 18692037]